Reaction: H(+) [side 1] + 1-octadecanoyl-2-(9Z-octadecenoyl)-sn-glycero-3-phosphocholine [side 2] + ADP [side 1] + phosphate [side 1] = 1-octadecanoyl-2-(9Z-octadecenoyl)-sn-glycero-3-phosphocholine [side 1] + ATP [side 1] + H2O [side 1]
Mass and charge balanced. Transport between compartments.
Compounds:
- H(+) (MNXM1; mnx:PROTON), H, charge 1, SMILES [H+]
- 1-octadecanoyl-2-(9Z-octadecenoyl)-sn-glycero-3-phosphocholine (MNXM32526; chebi:75034), C44H86NO8P, charge 0, SMILES CCCCCCCC/C=C\CCCCCCCC(=O)O[C@H](COC(=O)CCCCCCCCCCCCCCCCC)COP(=O)([O-])OCC[N+](C)(C)C
- ADP (MNXM40333; chebi:456216), C10H12N5O10P2, charge -3, SMILES NC1=NC=NC2=C1N=CN2[C@@H]1O[C@H](COP(=O)([O-])OP(=O)([O-])[O-])[C@@H](O)[C@H]1O
- phosphate (MNXM9; chebi:43474), HO4P, charge -2, SMILES [H]OP(=O)([O-])[O-]
- ATP (MNXM3; chebi:30616), C10H12N5O13P3, charge -4, SMILES NC1=NC=NC2=C1N=CN2[C@@H]1O[C@H](COP(=O)([O-])OP(=O)([O-])OP(=O)([O-])[O-])[C@@H](O)[C@H]1O
- H2O (WATER; mnx:WATER), H2O, charge 0, SMILES [H]O[H]

The same reaction in each source database:
- ModelSEED: H2O [inside] + ATP [inside] + 1-18:0-2-18:1-phosphatidylcholine [inside] = ADP [inside] + Phosphate [inside] + H+ [inside] + 1-18:0-2-18:1-phosphatidylcholine [outside]

Names: Mg2+-ATPase; 3.6.3.1-RXN.ce.metaexp.CPD-8278_CPD-8278; ATP phosphohydrolase (phospholipid-flipping); aminophospholipid-transporting ATPase; flippase; phospholipid-translocating ATPase
EC numbers: 3.6.3.1 (Transferred entry: 7.6.2.1)
Source identifiers: ModelSEED rxn18240
MetaNetX MNXR174567
